MNXR110883: ketosteroid,NADPH:oxygen oxidoreductase (20-hydroxylating, side-chain cleaving/17-hydroxylating, lactonizing)

Reaction: steroid lactone (MNXM12957) + NADP(+) (MNXM5) + H2O (WATER) = O2 (MNXM735438) + NADPH (MNXM738702) + Ketosteroid (MNXM7467)
Not balanced or not checked.
Compounds:
- steroid lactone (MNXM12957; chebi:26766)
- NADP(+) (MNXM5; chebi:58349), C21H25N7O17P3, charge -3, SMILES NC(=O)C1=CC=C[N+]([C@@H]2O[C@H](COP(=O)([O-])OP(=O)([O-])OC[C@H]3O[C@@H](N4C=NC5=C4N=CN=C5N)[C@H](OP(=O)([O-])[O-])[C@@H]3O)[C@@H](O)[C@H]2O)=C1
- H2O (WATER; mnx:WATER), H2O, charge 0, SMILES [H]O[H]
- O2 (MNXM735438; chebi:15379), O2, charge 0, SMILES O=O
- NADPH (MNXM738702; chebi:57783), C21H26N7O17P3, charge -4, SMILES NC(=O)C1=CN([C@@H]2O[C@H](COP(=O)([O-])OP(=O)([O-])OC[C@H]3O[C@@H](N4C=NC5=C4N=CN=C5N)[C@H](OP(=O)([O-])[O-])[C@@H]3O)[C@@H](O)[C@H]2O)C=CC1
- Ketosteroid (MNXM7467; keggC:C06479)
EC numbers: 1.14.13.54 (ketosteroid monooxygenase)

The same reaction in each source database:
- KEGG R07193 (ketosteroid,NADPH:oxygen oxidoreductase (20-hydroxylating, side-chain cleaving/17-hydroxylating, lactonizing)): Ketosteroid + NADPH + H+ + Oxygen <=> Steroid lactone + NADP+ + H2O
- ModelSEED rxn07203 (ketosteroid,NADPH:oxygen oxidoreductase (20-hydroxylating, side-chain cleaving/17-hydroxylating, lactonizing); R07193; ketosteroid,NADPH:oxygen oxidoreductase (20-hydroxylating,; side-chain cleaving/17-hydroxylating, lactonizing)): NADPH + O2 + H+ + Ketosteroid = H2O + NADP + Steroid lactone
